Relations of Homo sapiens SIM1 in Comparative Toxicogenomics Database, through Pathway Commons
This database curates links between chemicals and genes. Its gene-to-gene pairs are inferred by rule, often only because both genes are linked to the same chemical, so the cited papers may not show a direct effect.

SIM1 is affected by (-)-epigallocatechin 3-gallate [PMID 22079256]; 17beta-estradiol [PMID 31614463]; CGP 52608 [PMID 28238834]; O-methyleugenol [PMID 32234424]; S-(1,2-dichlorovinyl)-L-cysteine [PMID 33725128, 35811015]; aflatoxin B1 [PMID 27153756]; all-trans-retinoic acid [PMID 21934132]; aristolochic acid A [PMID 33212167]; arsenite(3-) [PMID 23974009]; benzo[a]pyrene [PMID 27901495]; bisphenol A [PMID 31601247]; folic acid [PMID 24657277]; fulvestrant [PMID 31601247]; lipopolysaccharide [PMID 35811015]; methotrexate [PMID 24657277]; nickel atom [PMID 25583101]; nickel sulfate [PMID 22714537]; potassium chromate [PMID 22079256]; propanal [PMID 26079696]; valproic acid [PMID 29154799].
SIM1 is in a complex with RORA.